Curated chemical-gene interactions, Comparative Toxicogenomics Database
Organism: Rattus norvegicus

The compound results in increased secretion of protein:
- Ngf (PMID 18541227)

Interactions in context:
- the compound inhibits the reaction [Oxygen deficiency results in decreased expression of BDNF mRNA] (PMID 18541227)
- the compound inhibits the reaction [Oxygen deficiency results in decreased secretion of BDNF protein] (PMID 18541227)
- the compound results in increased expression of and results in increased secretion of BDNF protein (PMID 18805406)
- the compound inhibits the reaction [Oxygen deficiency results in increased activity of CASP3 protein] (PMID 18541227)
- the compound promotes the reaction [Oxygen deficiency results in increased expression of NGF mRNA] (PMID 18541227)
- the compound results in increased expression of and results in increased secretion of NGF protein (PMID 18805406)

Compound: panaxydol (MeSH C055778)
